MNXR136392: trehalose dimycolate synthesis

Reaction: alpha,alpha-trehalose (MNXM1364185) + mycolate (MNXM62714) + Methoxy mycolate (1 cyclopropanated ring) (MNXM7521) = Trehalose dimycolate (alpha mycolate + methoxymycolate) (MNXM3107) + 2 H2O (WATER)
Not balanced or not checked.

The same reaction in each source database:
- ModelSEED rxn10741 (trehalose dimycolate synthesis): 2 H+ + TRHL + methoxy mycolate (1 cyclopropanated ring) + mycolate (2 cyclopropanated rings) = 2 H2O + trehalose dimycolate (alpha mycolate+methoxymycolate)
